Equation: hydroxymalonate + NAD(+) = oxomalonate + NADH + H(+)
Left side:
- hydroxymalonate [hydroxymalonate(2−)]: CHEBI:17649; formula C3H2O5, charge -2; SMILES O=C([O-])C(O)C(=O)[O-]
- NAD(+) [NAD(1−)]: CHEBI:57540; formula C21H26N7O14P2, charge -1; SMILES NC(=O)c1ccc[n+]([C@@H]2O[C@H](COP(=O)([O-])OP(=O)([O-])OC[C@H]3O[C@@H](n4cnc5c(N)ncnc54)[C@H](O)[C@@H]3O)[C@@H](O)[C@H]2O)c1
Right side:
- oxomalonate [oxomalonate(2−)]: CHEBI:17121; formula C3O5, charge -2; SMILES O=C([O-])C(=O)C(=O)[O-]
- NADH [NADH(2−)]: CHEBI:57945; formula C21H27N7O14P2, charge -2; SMILES NC(=O)C1=CN([C@@H]2O[C@H](COP(=O)([O-])OP(=O)([O-])OC[C@H]3O[C@@H](n4cnc5c(N)ncnc54)[C@H](O)[C@@H]3O)[C@@H](O)[C@H]2O)C=CC1
- H(+) [hydron]: CHEBI:15378; formula H, charge 1; SMILES [H+]
Reaction SMILES (left to right): O=C([O-])C(O)C(=O)[O-].NC(=O)C1=CC=C[N+]([C@@H]2O[C@H](COP(=O)([O-])OP(=O)([O-])OC[C@H]3O[C@@H](N4C=NC5=C4N=CN=C5N)[C@H](O)[C@@H]3O)[C@@H](O)[C@H]2O)=C1>>O=C([O-])C(=O)C(=O)[O-].NC(=O)C1=CN([C@@H]2O[C@H](COP(=O)([O-])OP(=O)([O-])OC[C@H]3O[C@@H](N4C=NC5=C4N=CN=C5N)[C@H](O)[C@@H]3O)[C@@H](O)[C@H]2O)C=CC1.[H+]
Status: approved, chemically balanced.

Enzyme classification: EC 1.1.1.167, hydroxymalonate dehydrogenase
Gene Ontology function: GO:0047993 hydroxymalonate dehydrogenase activity
Cross-references: MetaCyc HYDROXYMALONATE-DEHYDROGENASE-RXN; KEGG R02969
Comment: Publisjed in: Jukova, N.I., Klunova, S.M. and Philippovich, Y.B. Biochemistry of Insects, issue 17. , V.I. Lenin State Pedagogical Institute, Moscow, 1971, p. 56.
Rhea entry RHEA:11284.
